Subunit: PGP
Organism: Homo sapiens

Complexes listed under this subunit:
HT_DM_Cluster121: PGP, FIBCD1, PDXP [Compleat; PMID 22036573]